RAP1GDS1: pathway-derived functional interactions
Reactome functional interaction network. Organism: Homo sapiens.

- RAP1GDS1 acts on [activation] RAC1.
- RAP1GDS1 acts on [catalysis] RHOT1, RHOT2.